Complex: PRKAR2A-GSKIP-GSK3B-DNM1L complex
Species: Homo sapiens
Database: CORUM
Description: GSKIP and GSK3B play central roles in the cAMP/PKA/GSKIP/GSK/Drp1 axis signaling that causes mitochondrial elongation under oxidative stress GSKIP- and GSK3-mediated anchoring strengthens cAMP/PKA/Drp1 axis signaling in the regulation of mitochondrial elongation by forming a working complex comprising PKA/GSKIP/GSK3B/Drp1. Both GSKIP and GSK3B function as anchoring proteins in the cAMP/PKA/Drp1 signaling axis modulating Drp1 phosphorylation. Since the authors did not specify the regulatory subunit of PKA RII (alpha or beta), we used isoform PRKAR2A (alpha).
Synonyms: PKA/GSKIP/GSK3B/DRP1 complex
Functions: protein phosphorylation; response to oxidative stress; mitochondrial translational elongation
Disease: The PKA/GSKIP/GSK3/Drp1 axis and the PKA signaling pathways are involved in the pathogenesis of neurodegenerative diseases.
Cell line: SH-SY5Y cells; HeLa cells; HEK293 cells
Purification: coimmunoprecipitation
Reference: PMID 25920809

Subunits (4):
- GSKIP (GSK3B interacting protein): GSK3B-interacting protein
- GSK3B (glycogen synthase kinase 3 beta): Glycogen synthase kinase-3 beta
- DNM1L (dynamin 1L): Dynamin-1-like protein
- PRKAR2A (protein kinase cAMP-dependent type II regulatory subunit alpha): cAMP-dependent protein kinase type II-alpha regulatory subunit; 2 copies
